PPP1R3A (protein phosphatase 1, regulatory (inhibitor) subunit 3A)
Signalling relations curated in SPIKE. Organism: Homo sapiens.

Member of: PP1 (complex)
Downstream: PPP1R3A activates (+) GYS1 by dephosphorylation [MacAulay 2005, PMID 15632169]